Regulon: Zur regulon
Species: Roseiflexus castenholzii DSM 13941
Database: RegPrecise 3
Biological process: Zinc homeostasis
Effector: Zinc ion, (Zn2+)
Regulator family: FUR
Regulator locus tag: Rcas_3901, Rcas_1649
Regulog: Zur - Chloroflexia
Regulator type: Transcription factor
Regulation mode: repressor
Size: 4 genes in 2 operons
Method: comparative genomics reconstruction; positions are relative to the first gene's start codon

Regulated operons:
Operon yciC
  Site: CATTGATATACACTATCATCA at -58 (score 4.3)
  yciC (Rcas_2945): Putative metal chaperone involved in Zn homeostasis, COG0523 family
Operon znuA-znuC-znuB
  Site: TATCCATACCACATATCAATA at -122 (score 5.3)
  znuA (Rcas_1591): Zinc ABC transporter, periplasmic-binding protein ZnuA
  znuC (Rcas_1590): Zinc ABC transporter, ATP-binding protein ZnuC
  znuB (Rcas_1589): Zinc ABC transporter, permease protein ZnuB
